Pathway figure: Interplay of Forces and the Immune Response for Functional Tendon Regeneration
Paper: Interplay of Forces and the Immune Response for Functional Tendon Regeneration. Yuwei Yang, et al. Front Cell Dev Biol. 2021;9:657621. PMC8213345, F3
Possible Homo sapiens genes, matched automatically to the figure's text: CFTR, CTNNB1, TNMD, COL1A1
Possible Mus musculus genes, matched automatically to the figure's text: Cftr, Ctnnb1, Tnmd, Col1a1, ao

Caption: Both mechanical signals and immune response can regulate tendon cells and further influence tendon regeneration. Inflammation and mechanical signals can control the tenogenic differentiation by regulating the transcription of tendon markers in tendon cells. Some cytokines and mechanical signals have the same targets, indicating a kind of potential co-regulation pathway. However, most mechanosensitive proteins are unknown, and the inflammation process still needs a deeper understanding. In that, it is necessary to figure out the mechanism of the balance between biomechanics and immune response during tendon regeneration.
